Pathway figure: Molecular mechanisms mediated by liquid-liquid phase separation in chronic liver disease progression
Paper: Molecular mechanisms mediated by liquid-liquid phase separation in chronic liver disease progression. Xinran Qiu, et al. iScience. 2025 Nov 21;28(11). PMC12637247, F4
Text mining of the figure suggests these Homo sapiens genes: STAT3, MYC, CAPRIN1, SPOP

Caption: Role of liquid-liquid phase separation in liver diseasesThrough the mechanism of phase separation, distinct molecular, and cellular biological changes are observed at different stages: abnormal lipid droplet formation, metabolic enzyme repositioning, activation of inflammatory pathways, and cGAS-STING-mediated immune activation drive the transition from a healthy liver to NAFLD. In the liver fibrosis stage, ECM remodeling, HSCs activation, enhancement of the TGF-β/Smad signaling pathway, and increased inflammasome formation and TNF-α secretion are observed. Finally, in HCC, the dysregulation of genes such as MYC, p53, and STAT3, as well as the abnormal aggregation of proteins such as CAPRIN1, SPOP, and YAP/TAZ, occur alongside metabolic abnormalities and hypoxia-induced angiogenesis. These pathological processes mediated by LLPS reveal the molecular mechanisms underlying liver disease progression, providing potential therapeutic targets.cGAS, cyclic GMP-AMP synthase; STING, stimulator of interferon genes; ECM, extracellular matrix; HSCs, hepatic stellate cell; TGF-β, transforming growth factor β; Smad, A family of proteins that mediate the signaling of TGF-β family ligands; TNF-α, tumor necrosis factor alpha; MYC, V-myc Avian Myelocytomatosis Viral Oncogene Homolog; STAT3, signal transducer and activator of transcription 3; CAPRIN1, cell cycle-related antiproliferative intestinal protein 1; SPOP, speckle type POZ protein; YAP, Yes 1 associated transcriptional regulator; TAZ, transcriptional co-activator with PDZ-binding motif
